alpha-L-fucosyl-(1->2)-beta-D-galactosyl-(1->3)-N-acetyl-beta-D-galactosaminyl-(1->4)-[alpha-N- glycoloylneuraminosyl-(2->3)]-beta-D-galactosyl-(1->4)-beta-D-glucosyl-(11')-ceramide(1-)

SwissLipids class SLM:000782039.
Parent class: Ganglioside
Formula: C47H76N3O36R2
SMILES: O([C@@H]1[C@H](O[C@@H](OC[C@@H]([C@@H](*)O)NC(*)=O)[C@@H]([C@H]1O)O)CO)[C@H]2[C@@H]([C@H]([C@H]([C@H](O2)CO)O[C@H]3[C@@H]([C@H]([C@H]([C@H](O3)CO)O)O[C@H]4[C@@H]([C@H]([C@H]([C@H](O4)CO)O)O)O[C@@H]5O[C@H]([C@H]([C@H]([C@@H]5O)O)O)C)NC(C)=O)O[C@@]6(C[C@@H]([C@H]([C@@](O6)([C@@H]([C@@H](CO)O)O)[H])NC(CO)=O)O)C(=O)[O-])O
ChEBI: CHEBI:142220
Subclasses: Ganglioside Fuc-GM1(NeuGc)(d18:1(4E)); Ganglioside Fuc-GM1(NeuGc)(d18:0); Ganglioside Fuc-GM1(NeuGc)(t18:0); Ganglioside Fuc-GM1(NeuGc)(d20:0); Ganglioside Fuc-GM1(NeuGc)(d20:1(4E))